RHEA:74643: UMP(out) + CMP-N-acetyl-beta-neuraminate(in) = UMP(in) + CMP-N-acetyl-beta-neuraminate(out)

Left side:
- UMP [uridine 5'-monophosphate(2−)] (outside): CHEBI:57865; formula C9H11N2O9P, charge -2; SMILES O=c1ccn([C@@H]2O[C@H](COP(=O)([O-])[O-])[C@@H](O)[C@H]2O)c(=O)[nH]1
- CMP-N-acetyl-beta-neuraminate [CMP-N-acetyl-β-neuraminate(2−)] (inside): CHEBI:57812; formula C20H29N4O16P, charge -2; SMILES CC(=O)N[C@H]1[C@H]([C@H](O)[C@H](O)CO)O[C@](OP(=O)([O-])OC[C@H]2O[C@@H](n3ccc(N)nc3=O)[C@H](O)[C@@H]2O)(C(=O)[O-])C[C@@H]1O
Right side:
- UMP [uridine 5'-monophosphate(2−)] (inside): CHEBI:57865; formula C9H11N2O9P, charge -2; SMILES O=c1ccn([C@@H]2O[C@H](COP(=O)([O-])[O-])[C@@H](O)[C@H]2O)c(=O)[nH]1
- CMP-N-acetyl-beta-neuraminate [CMP-N-acetyl-β-neuraminate(2−)] (outside): CHEBI:57812; formula C20H29N4O16P, charge -2; SMILES CC(=O)N[C@H]1[C@H]([C@H](O)[C@H](O)CO)O[C@](OP(=O)([O-])OC[C@H]2O[C@@H](n3ccc(N)nc3=O)[C@H](O)[C@@H]2O)(C(=O)[O-])C[C@@H]1O
Reaction SMILES (left to right): O=C1C=CN([C@@H]2O[C@H](COP(=O)([O-])[O-])[C@@H](O)[C@H]2O)C(=O)N1.[H][C@@]1([C@H](O)[C@H](O)CO)O[C@](OP(=O)([O-])OC[C@H]2O[C@@H](N3C=CC(N)=NC3=O)[C@H](O)[C@@H]2O)(C(=O)[O-])C[C@H](O)[C@H]1NC(C)=O>>O=C1C=CN([C@@H]2O[C@H](COP(=O)([O-])[O-])[C@@H](O)[C@H]2O)C(=O)N1.[H][C@@]1([C@H](O)[C@H](O)CO)O[C@](OP(=O)([O-])OC[C@H]2O[C@@H](N3C=CC(N)=NC3=O)[C@H](O)[C@@H]2O)(C(=O)[O-])C[C@H](O)[C@H]1NC(C)=O
Status: approved, transport across a membrane, chemically balanced.

Enzymes curated in Swiss-Prot (3 proteins, 3 organisms):
- Homo sapiens (Human): SLC35A1, CMP-sialic acid transporter (P78382; experimental; PMID:12682060)
- Cricetulus griseus (Chinese hamster) (Cricetulus barabensis griseus): SLC35A1, CMP-sialic acid transporter (O08520; by similarity)
- Mus musculus (Mouse): Slc35a1, CMP-sialic acid transporter (Q61420; by similarity)

Literature: PMID:12682060
